Text mining of the figure suggests these Homo sapiens genes: EBP, NRIP1, MBS1, CP

Caption: Effectors involved in chloroplast-to-nucleus retrograde signaling pathways. The chloroplast-to-nucleus RS pathway is important in plant immunity, which can be targeted and manipulated by diverse pathogen effectors. For example, chloroplastic C4 (cC4) mediates the translocation of METHYLENE BLUE SENSITIVITY 1 (MBS1) from the cytoplasm to the nucleus via 1O2 signaling, induces CHITIN ELICITOR RECEPTOR KINASE 1 (CERK1) transcription, and recruits PLANT U-BOX 4 (PUB4) through its membrane variant mC4 to degrade CERK1. P50 triggers NRIP1 relocation to the nucleus via stromules, where NRIP1 is recognized by the nucleotide-binding and leucine-rich repeat receptor (NLR) protein N, thereby triggering ETI. XopL affects the formation of stromules via disruption of the cytoskeleton. PhRXLR-C20 localizes in the stromules. Additionally, RepA, VPg, and coat protein (CP) manipulate host defense by impairing PCC. PIR1, P. STRIIFORMIS-INDUCED RING-FINGER PROTEIN 1; HRP1, HISTIDINE-RICH PROTEIN 1
Paper: To win the battle: the chloroplast is a key battleground in plant–pathogen interactions. Lu Rui, et al. Hortic Res. 2026 Feb;13(2). PMC12923266, F3
Pathway figure: Effectors involved in chloroplast-to-nucleus retrograde signaling pathways
